Molybdopterin (cpd03520) in ModelSEED biochemistry

formula C10H11N5O6PS2, charge -3, mass 393.0; SMILES [NH2+]=c1[nH]c2c(c(=O)[nH]1)N[C@H]1C([S-])=C([S-])[C@@H](COP(=O)([O-])[O-])O[C@H]1N2; InChIKey HPEUEJRPDGMIMY-IFQPEPLCSA-K

Synonyms: H2Dtpp-mP; MPT; Pyranopterin; [(5aR,8R,9aR)-2-amino-4-oxo-6,7-bis(sulfanyl)-4,5,5a,8,9a,10-hexahydro-1H-pyrano[3,2-g]pteridin-8-yl]methyl dihydrogen phosphate; [(5aR,8R,9aR)-2-amino-4-oxo-6,7-disulfanyl-3,5,5a,8,9a,10-hexahydro-4H-pyrano[3,2-g]pteridin-8-yl]methyl dihydrogen phosphate; [(5aR,8R,9aR)-2-amino-4-oxo-6-sulfanyl-7-sulfido-3,5,5a,8,9a,10-hexahydro-4H-pyrano[3,2-g]pteridin-8-yl]methyl phosphate; ene-dithiol pyranopterin; pyranopterin-dithiolate

KEGG C05924; MetaCyc CPD-4; ChEBI 58698

Formed in:
- 2 S-donor + Precursor Z <=> Molybdopterin (rxn16232)
- H2O + Precursor Z + 2 Thiocarboxylated-MPT-synthases <=> Molybdopterin + 2 MPT-Synthases (rxn24830, EC 2.8.1.12)
- Precursor Z + MONOMER0-4125 <=> Molybdopterin + EG11597-MONOMER (rxn28627)
- 2 H2S + CPD-8111 <=> Molybdopterin (rxn30956)
- H2O + Precursor Z + 2 Thiocarboxylated-MPT-synthases <=> 4 H+ + Molybdopterin + 2 Thi-S (rxn41896, EC 2.8.1.12)
- H2O + Precursor Z + 2 SAMP-C-Terminal-thiol <=> 4 H+ + Molybdopterin + 2 N-Alkylglycine (rxn43123)
- H2O + cyclic pyranopterin phosphate + 2 [molybdopterin-synthase sulfur-carrier protein]-C-terminal Gly-NH-CH2-C(O)SH <=> 4 H+ + Molybdopterin + 2 [molybdopterin-synthase sulfur-carrier protein]-C-terminal Gly-Gly (rxn49766)
Consumed in:
- 2 Phosphate + Molybdopterin => 2 H2O + 7,8-Dihydroneopterin 3'-triphosphate (rxn03172)
- ATP + H+ + Molybdopterin <=> PPi + Adenylated molybdopterin (rxn16574, EC 2.7.7.75)
- H+ + Molybdopterin + Molybdoenzyme molybdenum cofactor => H2O + bis(molybdenum cofactor) (rxn41683)
- H+ + Molybdopterin + W-molybdopterin cofactor => H2O + bis(tungstenpterin) cofactor (rxn57300)
- 2 GTP + 3 H+ + Molybdopterin + Molybdoenzyme molybdenum cofactor <=> H2O + 2 PPi + Mo(Dtpp-mGDP)2 (rxn58860)